# 3-Mercaptolactate
KEGG compound C05823
Also called: L-3-Mercaptolactate; (R)-3-Mercaptolactate

[Properties]
Formula: C3H6O3S
Exact mass: 122.0038
Mol weight: 122.15

[Reactions]
3-Mercaptolactate + NAD+ <=> Mercaptopyruvate + NADH + H+ (R03104, EC 1.1.1.27)

[Pathways]
Cysteine and methionine metabolism (map00270)
Metabolic pathways (map01100)

[Cross-references]
PubChem: 8118
ChEBI: 197142 28580
NIKKAJI: J397.550I
